PDK4 (Homo sapiens): relations recorded in Comparative Toxicogenomics Database
This database curates links between chemicals and genes. Its gene-to-gene pairs are inferred by rule, often only because both genes are linked to the same chemical, so the cited papers may not show a direct effect.

PDK4 controls expression of HIF1A [PMID 25630799].
PDK4 has its expression controlled by ESR2; INS [PMID 28628672]; NAT10 [PMID 35877022]; PIK3CA [PMID 20453058]; PPARA [PMID 19710929]; TGFB1 [PMID 30165855]; TNF [PMID 30547786].
PDK4 has its state changed by ALDH1A1 [PMID 16757381, 27793605]; ALDH1A2 [PMID 10862743, 12547725, 16166285, 16368932, 16757381, 16818722 and 4 more]; ALDH1A3 [PMID 16207763, 16757381, 16836633, 17473173, 17526768, 18831967 and 1 more]; CYP26A1 [PMID 16757381, 18059332]; CYP26B1 [PMID 16757381, 29379198]; HCAR2 [PMID 16386710, 16757381]; HCAR3 [PMID 16386710, 16757381]; HMOX1 [PMID 16757381, 21660147]; PPARG [PMID 16757381]; PTGDS [PMID 16386710, 16757381]; PTGS1 [PMID 16386710, 16757381]; RDH10 [PMID 16757381, 16982809]; SDR16C5 [PMID 16757381, 27793605].
PDK4 is affected by 17beta-estradiol [PMID 19484750, 20106945, 20404318, 21632903, 30165855]; 2,3,7,8-tetrachlorodibenzodioxine [PMID 12377990, 16697128, 17101203, 21215274, 29704546, 32109520 and 1 more]; 2-palmitoylglycerol [PMID 37199045]; 3,3',5,5'-tetrabromobisphenol A [PMID 30496566, 34627044]; 3,3',5-triiodo-L-thyronine [PMID 23209300]; 3,4-dichloroaniline [PMID 24172598]; 3-isobutyl-1-methyl-7H-xanthine [PMID 28628672]; 4,4'-sulfonyldiphenol [PMID 27685785, 34627044, 36737804]; 4-methylaminophenol [PMID 32870474]; 5-azacytidine [PMID 28003426]; AZD7545 [PMID 25404640]; Bisphenol B [PMID 34627044]; Butylbenzyl phthalate [PMID 31629899]; CGP 52608 [PMID 28238834]; CH-223191 [PMID 29704546]; GW 4064 [PMID 25689681, 31437187]; GW 501516 [PMID 34627044]; GW 7647 [PMID 31437187]; N(alpha)-methyl-L-tryptophan [PMID 31054353]; N-methyl-4-phenylpyridinium [PMID 32870474]; Primycin [PMID 28916286]; Resveratrol [PMID 18657603, 23209300, 23824959, 26443543]; Rosiglitazone [PMID 15619071, 21515302, 25572481, 25596134, 29910772, 32522588]; S-(1,2-dichlorovinyl)-L-cysteine [PMID 35811015]; Terfenadine [PMID 32870474].
PDK4 is affected by Tetrachlorobisphenol A [PMID 34627044]; all-trans-retinoic acid [PMID 16757381]; antimycin A [PMID 33512557]; aristolochic acid A [PMID 33212167]; azoxystrobin [PMID 33512557]; benzo[a]pyrene [PMID 22316170, 23735875, 27901495]; benzo[a]pyrene diol epoxide I [PMID 20018196, 20382639]; beta-naphthoflavone [PMID 32858204]; bezafibrate [PMID 17118139, 19124612, 19683050, 21720023]; bisphenol A [PMID 20170705, 25181051, 27685785, 28628672, 30248606, 30816183 and 5 more]; bisphenol F [PMID 34627044]; boron molecular entity [PMID 30684454]; boron nitride [PMID 30644070]; cadmium dichloride [PMID 25596134]; captan [PMID 32870474]; chaetocin [PMID 27217333]; chlorambucil [PMID 32870474]; chloroacetaldehyde [PMID 25596134]; cidofovir anhydrous [PMID 25596134]; cisplatin [PMID 25596134, 27392435]; clodronic acid [PMID 25596134]; cobalt dichloride [PMID 25630799]; crocidolite asbestos [PMID 20831825, 25757056]; cyclosporin A [PMID 20106945, 25596134, 27989131]; dexamethasone [PMID 20181797, 22733784, 23493372, 25047013, 28628672, 34464682].
PDK4 is affected by dioxygen [PMID 25596134]; diuron [PMID 24172598]; doxorubicin [PMID 16243910, 28940058]; enilconazole [PMID 32201337]; entinostat [PMID 32870474]; etoposide [PMID 29397400]; fenofibrate [PMID 17118139, 19395589, 25572481, 25596134, 27665778, 32741897]; hexachlorophene [PMID 32870474]; hexadecanoic acid [PMID 30547786, 32347412]; ibuprofen [PMID 25596134]; indometacin [PMID 28628672]; lipopolysaccharide [PMID 27339419, 35811015]; manganese(II) chloride [PMID 32870474]; methylisothiazolinone [PMID 31629900]; methylmercury chloride [PMID 23179753, 28001369, 32870474]; nickel atom [PMID 23195993]; octadecanoic acid [PMID 32347412]; oleic acid [PMID 26739624, 30547786]; paraquat [PMID 35182771]; perfluoroheptanoic acid [PMID 23567314]; perfluorohexanesulfonic acid [PMID 23567314]; perfluorononanoic acid [PMID 23567314, 25689681, 32588087]; perfluorooctane-1-sulfonic acid [PMID 19429403, 21723365, 23567314, 32588087, 36864359]; perfluorooctanoic acid [PMID 16221955, 18467677, 19162173, 21723365, 22154759, 23567314 and 4 more]; picoxystrobin [PMID 33512557].
PDK4 is affected by pioglitazone [PMID 30031879]; pirinixic acid [PMID 12832660, 15824748, 16357043, 17118139, 17426115, 17950772 and 16 more]; poly(ethylene glycol) [PMID 24888373]; pterostilbene [PMID 26443543]; quercetin [PMID 15309432]; rotenone [PMID 28374803, 29955902, 32870474]; silicon dioxide [PMID 23806026, 34973136]; sodium arsenite [PMID 23648393, 27217333, 29301061, 31170414, 34032870]; sodium dichromate [PMID 32870474]; sunitinib [PMID 31533062]; testosterone enanthate [PMID 17440010]; titanium dioxide [PMID 23557971, 34973136]; torcetrapib [PMID 23228038]; trichostatin A [PMID 15901671, 16757381, 28003426]; troglitazone [PMID 16981146, 21515302, 25596134, 25669987, 27551952]; valproic acid [PMID 15901671, 23179753, 25399406, 29154799]; ziram [PMID 32870474]; zoledronic acid [PMID 24714768, 25596134].
PDK4 is in a complex with CREBBP; EHMT2; RARA; RORA; RXRA; SP1.